# Clematichinenoside C
KEGG compound C17806

Properties
- Formula: C70H114O34
- Exact mass: 1498.7192
- Mol weight: 1499.63

Cross-references
- PubChem: 163311828
